S-(1,2-dichlorovinyl)cysteine
Rattus norvegicus, Comparative Toxicogenomics Database, MeSH C039961

S-(1,2-dichlorovinyl)cysteine results in decreased activity of protein:
- Dld, Gsr (PMID 2360207)

S-(1,2-dichlorovinyl)cysteine results in increased expression of mRNA:
- Vim (PMID 10996665)

Interactions in context:
- Aminooxyacetic Acid inhibits the reaction [S-(1,2-dichlorovinyl)cysteine results in decreased activity of DLD protein] (PMID 2360207)
- [SLC25A10 protein co-treated with Glutathione] results in decreased susceptibility to S-(1,2-dichlorovinyl)cysteine (PMID 12388626)

Effects on cell and tissue processes:
- Aminooxyacetic Acid inhibits the reaction [S-(1,2-dichlorovinyl)cysteine results in increased cell death], in Kidney Tubules, Proximal, Cells, Cultured (PMID 7476924)
- N,N'-diphenyl-4-phenylenediamine inhibits the reaction [S-(1,2-dichlorovinyl)cysteine results in increased cell death], in Kidney Tubules, Proximal, Cells, Cultured (PMID 7476924)
- Oxaloacetates inhibits the reaction [Potassium Cyanide inhibits the reaction [S-(1,2-dichlorovinyl)cysteine results in increased cell death]], in Kidney Tubules, Proximal, Cells, Cultured (PMID 7476924)
- Potassium Cyanide inhibits the reaction [S-(1,2-dichlorovinyl)cysteine results in increased cell death], in Kidney Tubules, Proximal, Cells, Cultured (PMID 7476924)
- S-(1,2-dichlorovinyl)cysteine results in increased cell death, in Kidney Tubules, Proximal, Cells, Cultured (PMID 7476924)
- Thenoyltrifluoroacetone inhibits the reaction [Potassium Cyanide inhibits the reaction [S-(1,2-dichlorovinyl)cysteine results in increased cell death]], in Kidney Tubules, Proximal, Cells, Cultured (PMID 7476924)
- Thenoyltrifluoroacetone promotes the reaction [S-(1,2-dichlorovinyl)cysteine results in increased cell death], in Kidney Tubules, Proximal, Cells, Cultured (PMID 7476924)
- Aminooxyacetic Acid inhibits the reaction [S-(1,2-dichlorovinyl)cysteine results in increased response to oxidative stress], in Kidney Tubules, Proximal, Cells, Cultured (PMID 7476924)
- N,N'-diphenyl-4-phenylenediamine inhibits the reaction [S-(1,2-dichlorovinyl)cysteine results in increased response to oxidative stress], in Kidney Tubules, Proximal, Cells, Cultured (PMID 7476924)
- Oxaloacetates inhibits the reaction [Potassium Cyanide inhibits the reaction [S-(1,2-dichlorovinyl)cysteine results in increased response to oxidative stress]], in Kidney Tubules, Proximal, Cells, Cultured (PMID 7476924)
- Potassium Cyanide inhibits the reaction [S-(1,2-dichlorovinyl)cysteine results in increased response to oxidative stress], in Kidney Tubules, Proximal, Cells, Cultured (PMID 7476924)
- S-(1,2-dichlorovinyl)cysteine results in increased response to oxidative stress, in Kidney Tubules, Proximal, Cells, Cultured (PMID 7476924)
- Thenoyltrifluoroacetone inhibits the reaction [Potassium Cyanide inhibits the reaction [S-(1,2-dichlorovinyl)cysteine results in increased response to oxidative stress]], in Kidney Tubules, Proximal, Cells, Cultured (PMID 7476924)
- Thenoyltrifluoroacetone promotes the reaction [S-(1,2-dichlorovinyl)cysteine results in increased response to oxidative stress], in Kidney Tubules, Proximal, Cells, Cultured (PMID 7476924)
